Tacrine (INN)
KEGG drug D08555
Also called: Tacrinal (TN)

[Properties]
* Formula: C13H14N2
* Exact mass: 198.1157
* Mol weight: 198.26

[Efficacy]
* Antidote, Curare antagonist, Dementia therapeutic agent, Acetylcholinesterase inhibitor

[Targets]
* ACHE

[Pathways of the targets]
* Glycerophospholipid metabolism (hsa00564)
* Cholinergic synapse (hsa04725)

[Metabolism]
* Enzyme: CYP1A2

[Class]
* Neuropsychiatric agent
* DG01595  Cholinesterase inhibitor
* DG01593  Acetylcholinesterase inhibitor
* Metabolizing enzyme substrate
* DG01892  CYP1A2 substrate

[Classification]
* Anatomical Therapeutic Chemical (ATC) classification > N NERVOUS SYSTEM > N06 PSYCHOANALEPTICS > N06D ANTI-DEMENTIA DRUGS > N06DA Anticholinesterases > N06DA01 Tacrine
* Drug groups > Neuropsychiatric agent > DG01595  Cholinesterase inhibitor > DG01593  Acetylcholinesterase inhibitor > DG00982  Tacrine
* Drug groups > Metabolizing enzyme substrate > DG01892  CYP1A2 substrate > DG00982  Tacrine
* Target-based classification of drugs > Enzymes > Hydrolases (EC3) > Carboxylic-ester hydrolases > ACHE
* Drug metabolizing enzymes and transporters [br08309.html] > Drug metabolizing enzymes

[Comment]
* Acridine derivative
* Same as: C01453
* ATC code: N06DA01
* Chemical structure group: DG00982

[Cross-references]
* CAS: 321-64-2
* PubChem: 96025240
* ChEBI: 45980
* PDB-CCD: THA[PDBj]
* LigandBox: D08555
* J-GLOBAL: J5.670G
